Pathway figure: Apoptotic signaling pathways in normal and malignant cells
Paper: MYC and the Control of Apoptosis. Steven B. McMahon. Cold Spring Harb Perspect Med. 2014 Jul;4(7):a014407. PMC4066641, F1
Possible Mus musculus genes, matched automatically to the figure's text: Myc, Egf, Bcl2

Caption: Apoptotic signaling pathways in normal and malignant cells. Fundamental differences in MYC-linked signaling pathways distinguish normal and malignant cells. (Left) In normal cells whose environment has adequate nutrients and growth factors, surveillance mechanisms such as p53 activation are not triggered. This is due in part to lack of flux through stress signaling pathways and in part to negative autoregulation that allows elevated MYC levels to trigger a block in further MYC expression. Unbridled MYC expression can activate the oncogene-stress pathway that signals via the p14ARF/MDM2 pathway to stimulate p53-mediated apoptosis. However, MYC levels in normal cells typically do not reach levels high enough to activate the p14ARF tumor suppressor. (Center) When growth factors are limiting, cells with high MYC levels experience activation of surveillance mechanisms, such as p53 induction. These changes ultimately culminate in apoptosis, as a means of eliminating incipient tumor cells from the organism. (Right) Tumor cells have constitutively elevated MYC, generally as the result of chromosomal translocation, MYC gene amplification, or tonic WNT signaling. By loss of surveillance mechanisms (e.g., p14ARF or p53 mutation, MDM2 overexpression) and/or by gain of prosurvival signals (e.g., BCL-2 and NF-κB pathway alterations), tumor cells are able to tolerate constitutively elevated MYC and avoid apoptosis. At least conceptually, the restoration of MYC-driven apoptosis signaling pathways in tumor cells yields promise as an anticancer therapy.
